Reaction: 30 UDP + Galactofuranosyl(30)-rhamanosyl-N-acetylglucosamyl-undecaprenyl diphosphate (M tb) = 30 UDP-alpha-D-galactofuranose + rhamanosyl-N-acetylglucosamyl-undecaprenyl diphosphate + H2O
Not balanced or not checked.
Compounds:
- UDP (MNXM1102128; chebi:58223), C9H11N2O12P2, charge -3, SMILES O=C1C=CN([C@@H]2O[C@H](COP(=O)([O-])OP(=O)([O-])[O-])[C@@H](O)[C@H]2O)C(=O)N1
- Galactofuranosyl(30)-rhamanosyl-N-acetylglucosamyl-undecaprenyl diphosphate (M tb) (MNXM7366; biggM:galfragund)
- UDP-alpha-D-galactofuranose (MNXM1102185; chebi:66915), C15H22N2O17P2, charge -2, SMILES O=C1C=CN([C@@H]2O[C@H](COP(=O)([O-])OP(=O)([O-])O[C@H]3O[C@@H]([C@H](O)CO)[C@H](O)[C@H]3O)[C@@H](O)[C@H]2O)C(=O)N1
- rhamanosyl-N-acetylglucosamyl-undecaprenyl diphosphate (MNXM1372293; metacycM:CPD0-2289), C69H113NO16P2, charge -2, SMILES CC(=O)NC1C(OP(=O)([O-])OP(=O)([O-])OC/C=C(\C)CC/C=C(\C)CC/C=C(\C)CC/C=C(\C)CC/C=C(\C)CC/C=C(\C)CC/C=C(\C)CC/C=C(\C)CC/C=C(\C)CC/C=C(\C)CCC=C(C)C)OC(CO)C(O)C1OC1OC(C)C(O)C(O)C1O
- H2O (WATER; mnx:WATER), H2O, charge 0, SMILES [H]O[H]

The same reaction in each source database:
- ModelSEED: H2O + 30 UDP-D-galacto-1,4-furanose + rhamanosyl-N-acetylglucosamyl-undecaprenyl diphosphate = 30 UDP + galactofuranosyl(30)-rhamanosyl-N-acetylglucosamyl-undecaprenyl diphosphate (M tb)

Names: galactofuranose transferse (M tb); GALFT

Source identifiers: ModelSEED rxn10687
MetaNetX MNXR198633
